Relations of Homo sapiens RPL21P44 in Comparative Toxicogenomics Database, through Pathway Commons

RPL21P44 is affected by Lactic Acid [PMID 30851411]; Resveratrol [PMID 23557933]; aristolochic acid A [PMID 33212167]; cadmium atom [PMID 24376830].